Candidate Homo sapiens genes, from OCR of the figure and alias matching: HPR, WDTC1, PTCRA, PAEP, MAP4K3, GALP

Caption: Anaerobic metabolism of E. coli using the mixed-acid fermentation pathway (data from reference ). The native phosphotransferase system pathway for glucose uptake and the mixed-acid pathway for fermentation are shown with black arrows. Peripheral reactions for glucose uptake, carboxylation, and acetyl-CoA synthesis are shown as dotted green arrows and represent new metabolic functions that have been recruited for succinate production from glucose. Reactions that have been blocked by gene deletions or point mutations are marked with an X. pck* indicates a novel mutation that derepressed pck, allowing the enzyme to serve as the primary route for oxaloacetate production. Pyruvate (boxed) appears at two sites but is presumed to exist as a single intracellular pool.
Paper: Reengineering Escherichia coli for Succinate Production in Mineral Salts Medium . X. Zhang, et al. Appl Environ Microbiol. 2009 Dec;75(24):7807-7813. PMC2794101, F1
Pathway figure: Anaerobic metabolism of E
